A KEGG ortholog group

[Functional classification]
KEGG Orthology (KO) > Brite Hierarchies > Protein families: genetic information processing > Ribosome biogenesis
KEGG Orthology (KO) > Brite Hierarchies > RNA family > Non-coding RNAs
Ribosome biogenesis > Related small nucleolar RNAs > Box C/D snoRNAs > SnoRNAs act as guides for 2'-O-ribose methylation
Non-coding RNAs > Small non-coding RNA > Small nucleolar RNA

The ortholog described above: small nucleolar RNA SNR40
KEGG ortholog K14871
Symbol: SNR40

[Genes in model organisms]
Saccharomyces cerevisiae (budding yeast): SNR40

[References]
Yang J et al. Identification of a new ribose methylation in the 18S rRNA of S. cerevisiae. Nucleic Acids Res 43:2342-52 (2015) doi:10.1093/nar/gkv058
